ALL
Organism: Homo sapiens
Source: CancerGeneCensus, tumour types somatic

Members (12):
- AFF4, CDK6, EPS15, FCGR2B, FOXP1, HLF, JAK1, MLLT11, MLLT3, NCKIPSD, ZNF384, ZNF521